CD164: innate immunity interactions
Curated in InnateDB. Organism: Homo sapiens.

- CD164 interacts with CXCR4 (physical association). anti bait coimmunoprecipitation, T cell, T-lymphocyte cell line, PMID 17077324; anti bait coimmunoprecipitation, PMID 24094005
- EGR1 interacts with CD164 (physical association; CD164 dna). chromatin immunoprecipitation assay, monocyte, peripheral blood, PMID 19374776